Operon: yqiJK
Species: Escherichia coli K-12 MG1655
Database: RegulonDB 14.5
Location: 3192208-3194525, forward strand
Promoter sequences: the transcription start is the capital letter

Genes in order:
1. yqiJ (b3050): DUF1449 domain-containing inner membrane protein YqiJ
2. yqiK (b3051): flotillin family inner membrane protein YqiK

Transcription units:
- yqiJ, yqiK. Weak evidence.
